Reactions of EC class 1.7.1 outside named pathways (BKMS-react)

- nitroquinoline-N-oxide reductase (EC 1.7.1.9): 4-(hydroxyamino)quinoline N-oxide + 2 NADP+ + H2O = 4-nitroquinoline N-oxide + 2 NADPH + 2 H+
   note: NADH (see R04228); natural substrates
   ids: KEGG R04229; MetaCyc 1.7.1.9-RXN; BRENDA BR36929
- nitroquinoline-N-oxide reductase (EC 1.7.1.9): 4-(hydroxyamino)quinoline N-oxide + 2 NAD+ + H2O = 4-nitroquinoline N-oxide + 2 NADH + 2 H+
   note: NADPH (see R04229); natural substrates
   ids: KEGG R04228; MetaCyc 1.7.1.9-RXN_WOP; BRENDA BR36929_WOP
- azobenzene reductase (EC 1.7.1.6): N,N-dimethyl-1,4-phenylenediamine + aniline + 2 NADP+ = 4-(dimethylamino)azobenzene + 2 NADPH + 2 H+
   note: natural substrates
   ids: KEGG R05711; MetaCyc AZOBENZENE-REDUCTASE-RXN; BRENDA BR36983
- nitrate reductase (NADH) (EC 1.7.1.1): NADH + H+ + a quinone = NAD+ + a hydroquinone
   note: natural substrates
   ids: KEGG R07358; MetaCyc RXN0-6722,RXN0-7386_WOP; SABIO-RK 8635; BRENDA BR36985_WOP,BS259446
- N-hydroxy-2-acetamidofluorene reductase (EC 1.7.1.12): 2-acetamidofluorene + NADP+ + H2O = N-hydroxy-2-acetamidofluorene + NADPH + H+
   note: see R04046 (NADH); natural substrates
   ids: KEGG R04047; MetaCyc 1.7.1.12-RXN; BRENDA BR36988
- N-hydroxy-2-acetamidofluorene reductase (EC 1.7.1.12): 2-acetamidofluorene + NAD+ + H2O = N-hydroxy-2-acetamidofluorene + NADH + H+
   note: see R04047 (NADPH); natural substrates
   ids: KEGG R04046; MetaCyc 1.7.1.12-RXN_WOP; BRENDA BR36988_WOP
- 4-(dimethylamino)phenylazoxybenzene reductase (EC 1.7.1.11): 4-(dimethylamino)phenylazobenzene + NADP+ + H2O = 4-(dimethylamino)phenylazoxybenzene + NADPH + H+
   note: natural substrates
   ids: KEGG R04303; MetaCyc 1.6.6.12-RXN; BRENDA BR36989
- hyponitrite reductase (EC 1.7.1.5): 2 hydroxylamine + 2 NAD+ = hyponitrous acid + 2 NADH + 2 H+
   note: natural substrates
   ids: KEGG R00023; MetaCyc HYPONITRITE-REDUCTASE-RXN; BRENDA BR37009
- nitric oxide reductase [NAD(P)+, nitrous oxide-forming] (EC 1.7.1.14): N2O + NADP+ + H2O = 2 NO + NADPH + H+
   note: natural substrates
   ids: MetaCyc RXN-12112,RXN-14137; SABIO-RK 10229; BRENDA BR49574
- nitrobenzene nitroreductase (EC 1.7.1.16): N-phenylhydroxylamine + 2 NADP+ + H2O = nitrobenzene + 2 NADPH + 2 H+
   note: natural substrates
   ids: MetaCyc RXN-8815; BRENDA BR52027
- FMN-dependent NADH-azoreductase (EC 1.7.1.17); azobenzene reductase (EC 1.7.1.6): anthranilate + N,N-dimethyl-1,4-phenylenediamine + 2 NAD+ = 2-(4-dimethylaminophenyl)diazenylbenzoate + 2 NADH + 2 H+
   note: natural substrates
   ids: MetaCyc RXN0-5375; SABIO-RK 9591; BRENDA BR52233,BS389170
- nitrobenzene nitroreductase (EC 1.7.1.16); aromatic nitroreductase [NADPH] (EC 1.7.1.B3);  (EC 1.7.1.M4): nitrofurazone + NADPH + 4 H+ = 5-(hydroxyamino)furan-2-carbaldehyde semicarbazone + NADP+ + H2O
   note: natural substrates
   ids: MetaCyc RXN-22622; BRENDA BS259300,BS438496
- nitrobenzene nitroreductase (EC 1.7.1.16): 4-chloronitrobenzene + 2 NADPH + 2 H+ = 4-chloro-N-hydroxyaniline + 2 NADP+ + H2O
   note: natural substrates
   ids: MetaCyc RXN-8833; BRENDA BS438833
- nitrobenzene nitroreductase (EC 1.7.1.16);  (EC 1.7.1.M3): 4-nitrophenol + 3 NADPH + 3 H+ = 4-aminophenol + 3 NADP+ + 2 H2O
   note: natural substrates
   ids: MetaCyc RXN-22382; BRENDA BS462096
- nitrate reductase (NADPH) (EC 1.7.1.3): 2 ferricytochrome c + NADPH = 2 ferrocytochrome c + NADP+ + H+
   note: natural substrates
   ids: SABIO-RK 7252; BRENDA BS189439
- nitrate reductase (NADH) (EC 1.7.1.1): nitrite + NADH = NO + NAD+ + H2O
   note: natural substrates
   ids: SABIO-RK 10987; BRENDA BS375206
- nitric oxide reductase [NAD(P)+, nitrous oxide-forming] (EC 1.7.1.14): Nitric oxide + Azide <=> Nitrous oxide + Nitrogen
   note: natural substrates
   ids: 
- nitric oxide reductase [NAD(P)+, nitrous oxide-forming] (EC 1.7.1.14): Nitric oxide + Ammonia <=> Nitrous oxide + H2O
   note: natural substrates
   ids: 
-  (EC 1.7.1.M4);  (EC 1.7.1): hydroxylamino group-containing compound + NADP+ + H2O = C-nitro compound + NADPH + H+
   note: natural substrates, generic
   ids: MetaCyc R303-RXN,RXN-13853
-  (EC 1.7.1): hydroxylamino group-containing compound + NAD+ + H2O = C-nitro compound + NADH + H+
   note: natural substrates, generic
   ids: MetaCyc RXN-13853_WOP
-  (EC 1.7.1): 1-mononitroglycerol + NADPH = glycerol + nitrite + NADP+
   note: natural substrates
   ids: MetaCyc RXN-15256
-  (EC 1.7.1): 1-mononitroglycerol + NADH = glycerol + nitrite + NAD+
   note: natural substrates
   ids: MetaCyc RXN-15256_WOP
-  (EC 1.7.1): 2-mononitroglycerol + NADPH = glycerol + nitrite + NADP+
   note: natural substrates
   ids: MetaCyc RXN-15257
-  (EC 1.7.1): 2-mononitroglycerol + NADH = glycerol + nitrite + NAD+
   note: natural substrates
   ids: MetaCyc RXN-15257_WOP
-  (EC 1.7.1.M3): (3-amino-4-hydroxyphenyl)arsonous acid + NADP+ + H2O = roxarsone (III) + NADPH + H+
   note: natural substrates
   ids: MetaCyc RXN-22380
-  (EC 1.7.1.M3): (4-aminophenyl)arsonous acid + NADP+ + H2O = nitarsone (III) + NADPH + H+
   note: natural substrates
   ids: MetaCyc RXN-22381
-  (EC 1.7.1.M4): 1-[(E)-{[5-(hydroxyamino)furan-2-yl]methylidene}amino]imidazolidine-2,4-dione + NADP+ + H2O = nitrofurantoin + NADPH + H+
   note: natural substrates
   ids: MetaCyc RXN-22621
- FMN-dependent NADH-azoreductase (EC 1.7.1.17): 7-nitrocoumarin-3-carboxylic acid + NADH + H+ = 7-aminocoumarin-3-carboxylic acid + NAD+ + H2O
   note: natural substrates
   ids: BRENDA BS440127
- FMN-dependent NADH-azoreductase (EC 1.7.1.17); azobenzene reductase [NADH] (EC 1.7.1.B4): N,N-dimethyl-1,4-phenylenediamine + aniline + 2 NAD+ = 4-(dimethylamino)azobenzene + 2 NADH + 2 H+
   note: natural substrates
   ids: BRENDA BR50776
- hydroxylamine reductase (NADH) (EC 1.7.1.10): N-hydroxy-arylamines + NADH = N-arylamines + NAD+ + H2O
   note: natural substrates, generic
   ids: BRENDA BS370206
- azobenzene reductase (EC 1.7.1.6): 1-(4'-carboxyphenylazo)-4-naphthol + NADH = 4-amino-1-benzoic acid + NAD+ + 1-amino-4-hydroxynaphthalene
   note: natural substrates
   ids: BRENDA BS374967_WOP
- azobenzene reductase (EC 1.7.1.6): 1-(4'-carboxyphenylazo)-2-naphthol + NADH = 4-amino-1-benzoic acid + NAD+ + 1-amino-2-hydroxynaphthalene
   note: natural substrates
   ids: BRENDA BS260157_WOP
- aromatic nitroreductase [NAD(P)H] (EC 1.7.1.B2); aromatic nitroreductase [NADPH] (EC 1.7.1.B3): an aromatic hydroxylamine + NADP+ = an aromatic nitric oxide + NADPH + H+
   note: natural substrates, generic
   ids: BRENDA BR50770
- aromatic nitroreductase [NAD(P)H] (EC 1.7.1.B2); aromatic nitroreductase [NADPH] (EC 1.7.1.B3): an aromatic nitric oxide + NADP+ + H2O = an aromatic nitrate + NADPH + H+
   note: natural substrates, generic
   ids: BRENDA BR50771
- preQ1 synthase (EC 1.7.1.13): 7-cyano-7-deazaguanine + 2 NADPH + 2 H+ = queuine + 2 NADP+
   note: natural substrates
   ids: BRENDA BS378400
- xenobiotic reductase B (EC 1.7.1.B1): 2,4,6-trinitrotoluene + 2 NADPH + 2 H+ = N-hydroxy-2-methyl-3,5-dinitroaniline + 2 NADP+ + H2O
   note: natural substrates
   ids: BRENDA BR49076
- azobenzene reductase (EC 1.7.1.6): Cr(VI) + NADPH + H+ = Cr(III) + NADP+
   note: natural substrates
   ids: BRENDA BS461577
- aromatic nitroreductase [NAD(P)H] (EC 1.7.1.B2); aromatic nitroreductase [NADPH] (EC 1.7.1.B3): an aromatic amine + NADP+ + H2O = an aromatic hydroxylamine + NADPH + H+
   note: natural substrates, generic
   ids: BRENDA BR50769
- aromatic nitroreductase [NAD(P)H] (EC 1.7.1.B2); aromatic nitroreductase [NADPH] (EC 1.7.1.B3): an aromatic amine + 3 NADP+ + 2 H2O = an aromatic nitrate + 3 NADPH + 3 H+
   note: natural substrates, generic
   ids: BRENDA BR50768
- azobenzene reductase (EC 1.7.1.6): 1-(4'-carboxyphenylazo)-4-naphthol + NADPH = 4-amino-1-benzoic acid + NADP+ + 1-amino-4-hydroxynaphthalene
   note: natural substrates
   ids: BRENDA BS374967
- azobenzene reductase (EC 1.7.1.6): 1-(4'-carboxyphenylazo)-2-naphthol + NADPH = 4-amino-1-benzoic acid + NADP+ + 1-amino-2-hydroxynaphthalene
   note: natural substrates
   ids: BRENDA BS260157